LEUKEMIA, ACUTE LYMPHOBLASTIC, SUSCEPTIBILITY TO, 1
Organism: Homo sapiens
Source: DisGeNet, disease

Members (2):
PAX5, SETD2